ATP synthase subunit epsilon-like protein, mitochondrial (gene ATP5EP2, UniProt Q5VTU8, HMDBP09207, locus 13q12)

Organism: Homo sapiens
Type: enzyme
Location: Mitochondrion; Mitochondrion inner membrane
General function: Involved in hydrogen ion transporting ATP synthase activity, rotational mechanism
Specific function: Mitochondrial membrane ATP synthase (F(1)F(0) ATP synthase or Complex V) produces ATP from ADP in the presence of a proton gradient across the membrane which is generated by electron transport complexes of the respiratory chain. F-type ATPases consist of two structural domains, F(1) - containing the extramembraneous catalytic core, and F(0) - containing the membrane proton channel, linked together by a central stalk and a peripheral stalk. During catalysis, ATP synthesis in the catalytic domain of F(1) is coupled via a rotary mechanism of the central stalk subunits to proton translocation. Part of the complex F(1) domain and of the central stalk which is part of the complex rotary element. Rotation of the central stalk against the surrounding alpha(3)beta(3) subunits leads to hydrolysis of ATP in three separate catalytic sites on the beta subunits
Domains: ATP-synt_Eps (PF04627)

Associated metabolites:
Clotrimazole

Gene Ontology:
Component: cell part; membrane part; mitochondrial membrane part; mitochondrial proton-transporting atp synthase complex, catalytic core f(1)
Function: hydrogen ion transporting atp synthase activity, rotational mechanism; proton-transporting atpase activity, rotational mechanism; transmembrane transporter activity; substrate-specific transmembrane transporter activity; ion transmembrane transporter activity; cation transmembrane transporter activity; inorganic cation transmembrane transporter activity; monovalent inorganic cation transmembrane transporter activity; hydrogen ion transmembrane transporter activity; transporter activity
Process: purine nucleotide biosynthetic process; purine nucleotide metabolic process; metabolic process; nitrogen compound metabolic process; cellular nitrogen compound metabolic process; nucleobase, nucleoside, nucleotide and nucleic acid metabolic process; nucleobase, nucleoside and nucleotide metabolic process; nucleoside phosphate metabolic process; nucleotide metabolic process; atp synthesis coupled proton transport; atp biosynthetic process; purine nucleoside triphosphate biosynthetic process; purine ribonucleoside triphosphate biosynthetic process

References:
PMID 17924679, PMID 15057823